Curated chemical-gene interactions, Comparative Toxicogenomics Database
Organism: Oryzias latipes

Effects on cell and tissue processes:
- [bisphenol A affects glucosylceramide metabolic process] which results in increased abundance of the compound, in Ovary (PMID 37581432)

Compound: Glucosylceramides (MeSH D005963)
